Integrated cardiometabolic mechanisms of HTyr and Tyr in atherosclerosis
Polyphenol-Microbiota Interactions in Atherosclerosis: The Role of Hydroxytyrosol and Tyrosol in Modulating Inflammation and Oxidative Stress. Mojgan Morvaridzadeh, et al. Nutrients. 2025 Dec;17(23). PMC12694252, F5

Integrated cardiometabolic mechanisms of HTyr and Tyr in atherosclerosis. Schematic representation of the main pathways, from absorption and metabolism to downstream actions, through which HTyr and Tyr may attenuate atherosclerosis. ABCA1: ATP-binding cassette transporter A1; ACC: acetyl-CoA carboxylase; CAT: catalase; COX: cyclooxygenase; DOPAC: 3,4-dihydroxyphenylacetic acid; ER: endoplasmic reticulum, ET: Endothelin-1, FAS: fatty acid synthase; GPx: glutathione peroxidase; HTyr: hydroxytyrosol; HVA: homovanillic acid; ICAM-1: intercellular adhesion molecule-1; IL-6: interleukin-6; IL-10: interleukin-10; NF-κB: nuclear factor kappa-light-chain-enhancer of activated B cells; NO: nitric oxide; Nrf2: nuclear factor erythroid 2-related factor 2; ROS: reactive oxygen species; SOD: superoxide dismutase; SREBP-1: sterol regulatory element-binding protein-1; TNF-α: tumor necrosis factor-alpha; Tyr: tyrosol; VCAM-1: vascular cell adhesion molecule-1. Note: Arrows indicate direction of change (↓ decrease; ↑ increase); blunt-ended lines (⊣) indicate inhibition

Automatic matches of the figure's words to Homo sapiens gene names (unchecked): ICAM1, ABCA1, VCAM1, CAT, FAS
